Text mining of the figure suggests these Homo sapiens genes: WT1, ALDH1A1, ALDH1A2, ALDH1A3, RDH10, DHRS3, MGP, RARRES1, PLAT, NR2F1, RARB, HOXA4, PTGS1, F3, CDKN2B, CDH6, MEIS1, CTSK, MME, TNC, ENPP2, PITX2, CRYAB

Caption: RA pathway is differentially regulated in stem cells from VS and SC fat depots. A schematic illustrating RA synthesis / metabolism and downstream pathway regulated by RA. RA is produced in 2 sequential steps from retinol to retinal (a.k.a. retinaldehyde) by RDH10 and DHRS3, then to all-trans RA by 3 isoforms of ALDH1. WT1, a developmental marker of mesothelial layer including VS fat, controls expression of ALDH1A2 isoform. CRBP1 transports cellular retinol and retinal. Finally CYP26 family metabolizes RA into hydroxy-RA. RA acts as a major signaling molecule that binds to its receptors, RARs and RXRs. RARs then bind to its response elements (RARE), leading to modulation of various downstream target genes. Genes highlighted in red are those upregulated in VS-ASCs whereas those highlighted in blue upregulated in SC-ASCs.
Paper: Retinoic acid is abundantly detected in different depots of adipose tissue by SERS. Jayakumar Perumal, et al. Adipocyte. 2016 Oct-Dec;5(4):378-383. PMC5160413, F1
Pathway figure: RA pathway is differentially regulated in stem cells from VS and SC fat depots
